# Quinaldine blue (USAN/INN)
KEGG drug D05672

## Properties
* Formula: C25H25N2. Cl
* Exact mass: 388.1706
* Mol weight: 388.93

## Efficacy
* Diagnostic aid (obstetrics)

## Cross-references
* CAS: 2768-90-3
* PubChem: 47207333
* LigandBox: D05672
* NIKKAJI: J244.641C
